RHEA:25325: phosphoethanolamine N-methyltransferase

Enzyme classification: EC 2.1.1.103, phosphoethanolamine N-methyltransferase
Equation: N,N-dimethylethanolamine phosphate + S-adenosyl-L-methionine = phosphocholine + S-adenosyl-L-homocysteine + H(+)
Left side:
- N,N-dimethylethanolamine phosphate [N,N-dimethylethanolamine phosphate(1−)]: CHEBI:58641; formula C4H11NO4P, charge -1; SMILES C[NH+](C)CCOP(=O)([O-])[O-]
- S-adenosyl-L-methionine [S-adenosyl-L-methionine zwitterion]: CHEBI:59789; formula C15H23N6O5S, charge 1; SMILES C[S+](CC[C@H]([NH3+])C(=O)[O-])C[C@H]1O[C@@H](n2cnc3c(N)ncnc32)[C@H](O)[C@@H]1O
Right side:
- phosphocholine [choline phosphate(1−)]: CHEBI:295975; formula C5H13NO4P, charge -1; SMILES C[N+](C)(C)CCOP(=O)([O-])[O-]
- S-adenosyl-L-homocysteine [S-adenosyl-L-homocysteine zwitterion]: CHEBI:57856; formula C14H20N6O5S, charge 0; SMILES Nc1ncnc2c1ncn2[C@@H]1O[C@H](CSCC[C@H]([NH3+])C(=O)[O-])[C@@H](O)[C@H]1O
- H(+) [hydron]: CHEBI:15378; formula H, charge 1; SMILES [H+]
Reaction SMILES (left to right): C[NH+](C)CCOP(=O)([O-])[O-].C[S+](CC[C@H]([NH3+])C(=O)[O-])C[C@H]1O[C@@H](N2C=NC3=C2N=CN=C3N)[C@H](O)[C@@H]1O>>C[N+](C)(C)CCOP(=O)([O-])[O-].NC1=NC=NC2=C1N=CN2[C@@H]1O[C@H](CSCC[C@H]([NH3+])C(=O)[O-])[C@@H](O)[C@H]1O.[H+]
Status: approved, chemically balanced.
Gene Ontology function: GO:0000234 phosphoethanolamine N-methyltransferase activity
Cross-references: MetaCyc RXN-5643; KEGG R06869

Enzymes curated in Swiss-Prot (9 proteins, 6 organisms):
- Arabidopsis thaliana (Mouse-ear cress): NMT2, Phosphoethanolamine N-methyltransferase 2 (Q944H0; physiological direction left-to-right; experimental; PMID:20650897); NMT3, Phosphoethanolamine N-methyltransferase 3 (Q9C6B9; physiological direction left-to-right; experimental; PMID:29777000); NMT1, Phosphoethanolamine N-methyltransferase 1 (Q9FR44; physiological direction left-to-right; experimental; PMID:11115895)
- Caenorhabditis elegans: pmt-2, Phosphoethanolamine N-methyltransferase 2 (Q22993; physiological direction left-to-right; experimental; PMID:16681378)
- Plasmodium falciparum (isolate 3D7): PMT, Phosphoethanolamine N-methyltransferase (Q8IDQ9; physiological direction left-to-right; experimental; PMID:15073329, PMID:15664981, PMID:18178564, PMID:18694927, PMID:22117061, PMID:22771008, PMID:25288796)
- Spinacia oleracea (Spinach): PEAMT, Phosphoethanolamine N-methyltransferase (Q9M571; physiological direction left-to-right; experimental; PMID:10799484)
- Triticum aestivum (Wheat): PEAMT2, Phosphoethanolamine N-methyltransferase (C8YTM5; physiological direction left-to-right; experimental; PMID:19762471); PEAMT1, Phosphoethanolamine N-methyltransferase 1 (Q8VYX1; physiological direction left-to-right; experimental; PMID:12011366, PMID:19762471)
- Zea mays (Maize): PEAMT1, Phosphoethanolamine N-methyltransferase 1 (A0A1D6NER6; physiological direction left-to-right; by similarity)

Literature: PMID:16681378
